urovision
Rattus norvegicus, Comparative Toxicogenomics Database, MeSH C027278

Urovision results in increased expression of protein:
- Edn1 (PMID 9413771)
